Caption: Biosynthetic pathway for PG and CL. R1, R2, R3 and R4 represent hydrocarbon chains of fatty acid residues.
Paper: Reminiscence of our research on membrane phospholipids in mammalian cells by using the novel technology. Yuzuru AKAMATSU. Proc Jpn Acad Ser B Phys Biol Sci. 2012 Dec 11;88(10):536-553. PMC3552046, F7
Pathway figure: Reminiscence of our research on membrane phospholipids in mammalian cells by using the novel technology
